Pathway figure: Crosstalk between the Hh Pathway and Other Signaling Pathways
Paper: The Role of Hedgehog Signaling in Non-small Cell Lung Cancer: Targeting Tumor Invasion, Therapy Resistance and Novel Therapeutic Strategies. Yu Kang, et al. Int J Biol Sci. 2026;22(2). PMC12781077, F1
Text mining of the figure suggests these Homo sapiens genes: SHH, EGFR, SMO, SMAD3

Caption: Crosstalk between the Hh Pathway and Other Signaling Pathways. The Hh pathway can be persistently activated through crosstalk with other signaling pathways, including EGFR, PI3K-Akt, and TGF-β. EGFR signaling induces Gli activation via the MAPK cascade. The PI3K-Akt pathway directly activates Gli transcription factors and concurrently enhances Hh signaling by suppressing PKA, a key negative regulator of the pathway. TGF-β further promotes the transcriptional upregulation of GLI
